Propanoate metabolism /// beta-Alanine metabolism in an organism that the file does not name
Subsystem of OptFlux repository model iCM925, a genome-scale metabolic model of an organism that the file does not name. It holds 1 reaction and 2 genes.

reaction | equation | compartment | EC | gene rule | PMID
PRPNCOAHYD | 3hpcoa ⇌ h2o + prpncoa | cytoplasm | - | Cbei_2230 or Cbei_2231 | -

Genes: Cbei_2230, Cbei_2231